# BU08028
Type: synthetic organic

Targets:
δ receptor [OPRD1] (agonist, partial agonist; pKi 8.8; human; PMID 21177476)
κ receptor [OPRK1] (agonist; pKi 8.2; human; PMID 21177476)
μ receptor [OPRM1] (agonist, partial agonist; pKi 8.7; human; PMID 21177476)
NOP receptor [OPRL1] (agonist, partial agonist; pKi 8.1; human; PMID 21177476)